MNXR138624: D-mannonate hydrolyase

Reaction: D-mannonate = 2-dehydro-3-deoxy-D-gluconate + H2O
Mass and charge balanced.
Compounds:
- D-mannonate (MNXM1045; chebi:17767), C6H11O7, charge -1, SMILES O=C([O-])[C@@H](O)[C@@H](O)[C@H](O)[C@H](O)CO
- 2-dehydro-3-deoxy-D-gluconate (MNXM440; chebi:57990), C6H9O6, charge -1, SMILES O=C([O-])C(=O)C[C@H](O)[C@H](O)CO
- H2O (WATER; mnx:WATER), H2O, charge 0, SMILES [H]O[H]
EC numbers: 4.2.1.8 (mannonate dehydratase)

The same reaction in each source database:
- BiGG MNNH (D-mannonate hydrolyase): 2-Dehydro-3-deoxy-D-gluconate + H2O H2O = D-Mannonate
- KEGG R05606 (D-mannonate hydro-lyase): D-Mannonate <=> 2-Dehydro-3-deoxy-D-gluconate + H2O
- MetaCyc MANNONDEHYDRAT-RXN: D-mannonate => H2O + 2-dehydro-3-deoxy-D-gluconate
- Rhea 20097: D-mannonate = 2-dehydro-3-deoxy-D-gluconate + H2O
- ModelSEED rxn03885 (D-mannonate hydro-lyase; D-mannonate dehydratase; D-mannonate hydro-lyase (2-dehydro-3-deoxy-D-gluconate-forming); D-mannonate hydrolyase; R05606; altronate hydrolase; altronic hydro-lyase; mannonate dehydratase; mannonate hydrolyase; mannonic hydrolase): D-Mannonate = H2O + 2-keto-3-deoxygluconate
